One subsystem of iECB_1328, a genome-scale metabolic model of Escherichia coli B str. REL606: 193 reactions and 169 genes.

- 3-hydroxycinnamic acid + H+ + Nicotinamide adenine dinucleotide - reduced + O2 -> 2,3-dihydroxicinnamic acid + H2O + Nicotinamide adenine dinucleotide in the cytosol. 3-hydroxycinnamate hydroxylase (EC 1.14.13.127), encoded by mhpA [ECB_00301].
- 2,3-dihydroxicinnamic acid + O2 -> H+ + 2-hydroxy-6-ketononatrienedioate in the cytosol. 2,3-dihydroxycinnamate 1,2-dioxygenase (EC 1.13.11.16), encoded by mhpB [ECB_00302].
- H2O + 2-hydroxy-6-ketononatrienedioate -> Fumarate + H+ + 2-Oxopent-4-enoate in the cytosol. 2-hydroxy-6-ketononotrienedioate hydrolase (EC 3.7.1.14), encoded by mhpC [ECB_00303].
- H2O + 2-Oxopent-4-enoate -> 4-Hydroxy-2-oxopentanoate in the cytosol. 2-oxopent-4-enoate hydratase (EC 4.2.1.80), encoded by mhpD [ECB_00304].
- 4-Hydroxy-2-oxopentanoate -> Acetaldehyde + Pyruvate in the cytosol. 4-hydroxy-2-oxopentanoate aldolase (EC 4.1.3.39, 4.1.2.n4), encoded by mhpE [ECB_00306].
- Acetaldehyde + H2O + Nicotinamide adenine dinucleotide -> Acetate + 2 H+ + Nicotinamide adenine dinucleotide - reduced in the cytosol. Aldehyde dehydrogenase (acetaldehyde, NAD) (EC 1.2.1.3, 1.2.1.5), encoded by aldH [ECB_01277].
- Acetaldehyde + H2O + Nicotinamide adenine dinucleotide phosphate -> Acetate + 2 H+ + Nicotinamide adenine dinucleotide phosphate - reduced in the cytosol. Aldehyde dehydrogenase (acetaldehyde, NADP) (EC 1.2.1.4, 1.2.1.-, 1.2.1.5), encoded by aldB [ECB_03443].
- 2-Dehydro-3-deoxy-D-galactonate 6-phosphate <-> Glyceraldehyde 3-phosphate + Pyruvate in the cytosol. 2-dehydro-3-deoxy-6-phosphogalactonate aldolase (EC 4.1.2.21, 4.1.2.55), encoded by dgoA [ECB_03576].
- D-Tagatose 1,6-biphosphate <-> Dihydroxyacetone phosphate + Glyceraldehyde 3-phosphate in the cytosol. Tagatose-bisphosphate aldolase (EC 4.1.2.40), encoded by (agaZ [ECB_02997] and agaY [ECB_03004]) or (gatZ and gatY [ECB_02024]).
- L-Fuculose 1-phosphate <-> Dihydroxyacetone phosphate + L-Lactaldehyde in the cytosol. L-fuculose 1-phosphate aldolase (EC 4.1.2.17), encoded by ygbL [ECB_02588] or fucA.
- Glycerol 3-phosphate + Nicotinamide adenine dinucleotide phosphate <-> Dihydroxyacetone phosphate + H+ + Nicotinamide adenine dinucleotide phosphate - reduced in the cytosol. Glycerol-3-phosphate dehydrogenase (NADP) (EC 1.1.1.94), encoded by gpsA [ECB_03466].
- L-Rhamnulose 1-phosphate <-> Dihydroxyacetone phosphate + L-Lactaldehyde in the cytosol. Rhamnulose-1-phosphate aldolase (EC 4.1.2.19), encoded by rhaD [ECB_03788].
- H2O + L-Lactaldehyde + Nicotinamide adenine dinucleotide -> 2 H+ + L-Lactate + Nicotinamide adenine dinucleotide - reduced in the cytosol. Lactaldehyde dehydrogenase (EC 1.2.1.22), encoded by aldA [ECB_01370].
- H+ + L-Lactaldehyde + Nicotinamide adenine dinucleotide - reduced <-> (S)-Propane-1,2-diol + Nicotinamide adenine dinucleotide in the cytosol. Lacaldehyde reductase (S-propane-1,2-diol forming) (EC 1.1.1.77), encoded by fucO [ECB_02644].
- Methylisocitrate <-> Pyruvate + Succinate in the cytosol. Methylisocitrate lyase (EC 4.1.3.30), encoded by prpB [ECB_00286].
- Propanoyl-CoA + Succinate -> Propionate (n-C3:0) + Succinyl-CoA in the cytosol. Propanoyl-CoA: succinate CoA-transferase (EC 2.8.3.1), encoded by ygfH [ECB_02751].
- ATP + Coenzyme A + Propionate (n-C3:0) -> ADP + Phosphate + Propanoyl-CoA in the cytosol. Acetate-CoA ligase (ADP-forming) (EC 6.2.1.13), encoded by acs [ECB_03941].
- H2O + Oxaloacetate + Propanoyl-CoA -> 2-Methylcitrate + Coenzyme A + H+ in the cytosol. 2-methylcitrate synthase (EC 2.3.3.5), encoded by prpC [ECB_00287].
- 2-Methylcitrate -> Cis-2-Methylaconitate + H2O in the cytosol. 2-methylcitrate dehydratase (EC 4.2.1.79), encoded by prpD [ECB_00288].
- Cis-2-Methylaconitate + H2O <-> Methylisocitrate in the cytosol. 2-methylisocitrate dehydratase (EC 4.2.1.99), encoded by acnB [ECB_00117].
- Phosphate + Propanoyl-CoA -> Coenzyme A + Propanoyl phosphate in the cytosol. Phosphate acetyltransferase (EC 2.3.1.8, 2.3.1.222), encoded by pta [ECB_02222].
- ADP + Propanoyl phosphate <-> ATP + Propionate (n-C3:0) in the cytosol. Propionate kinase (EC 2.7.2.15), encoded by tdcD [ECB_02982].
- Succinyl-CoA -> (S)-Methylmalonyl-CoA in the cytosol. Methylmalonyl-CoA mutase, encoded by sbm [ECB_02748].
- H+ + (S)-Methylmalonyl-CoA -> CO2 + Propanoyl-CoA in the cytosol. Methylmalonyl-CoA decarboxylase (EC 4.1.1.9, 4.1.1.41), encoded by ygfG [ECB_02750].
- Succinyl-CoA -> (R)-Methylmalonyl-CoA in the cytosol. Methylmalonyl-CoA mutase (EC 5.4.99.2), encoded by sbm [ECB_02748].
- 3-(3-hydroxy-phenyl)propionate + H+ + Nicotinamide adenine dinucleotide - reduced + O2 -> 3-(2,3-Dihydroxyphenyl)propanoate + H2O + Nicotinamide adenine dinucleotide in the cytosol. 3-(3-hydroxy-phenyl)propionate hydroxylase (EC 1.14.13.127), encoded by mhpA [ECB_00301].
- 3-(2,3-Dihydroxyphenyl)propanoate + O2 -> H+ + 2-Hydroxy-6-oxonona-2,4-diene-1,9-dioate in the cytosol. 2,3-dihydroxypheylpropionate 1,2-dioxygenase (EC 1.13.11.16), encoded by mhpB [ECB_00302].
- H2O + 2-Hydroxy-6-oxonona-2,4-diene-1,9-dioate -> H+ + 2-Oxopent-4-enoate + Succinate in the cytosol. 2-hydroxy-6-ketonona-2,4-dienedioic acid hydrolase (EC 3.7.1.14), encoded by mhpC [ECB_00303].
- 1,4-alpha-D-glucan -> Maltohexaose in the periplasm. Alpha-amylase (periplasm), encoded by malS [ECB_03423].
- Arbutin 6-phosphate + H2O -> D-Glucose 6-phosphate + Hydroquinone in the cytosol. Arbutin 6-phosphate glucohydrolase (EC 3.2.1.86), encoded by bglA [ECB_02733].
- Fructoselysine Phosphate + H2O <-> D-Glucose 6-phosphate + L-Lysine in the cytosol. Fructoselysine phosphate deglycase, encoded by yhfN [ECB_03222].
- D-Glucose 1-phosphate <-> D-Glucose 6-phosphate in the cytosol. Phosphoglucomutase (EC 5.4.2.2, 5.4.2.8, 5.4.2.5), encoded by yqaB [ECB_02545] or pgm [ECB_00645].
- D-Glucose 6-phosphate + UDPglucose -> H+ + Alpha,alpha'-Trehalose 6-phosphate + UDP in the cytosol. Alpha,alpha-trehalose-phosphate synthase (UDP-forming) (EC 2.4.1.15), encoded by otsA [ECB_01865].
- H2O + Alpha,alpha'-Trehalose 6-phosphate -> D-Glucose 6-phosphate + D-Glucose in the cytosol. Trehalose-6-phosphate hydrolase (EC 3.2.1.93, 3.2.1.122), encoded by treC [ECB_04107].
- Acetyl-CoA + D-Glucose <-> 6-Acetyl-D-glucose + Coenzyme A in the cytosol. D-glucose O-acetyltransferase (EC 2.3.1.79), encoded by maa [ECB_00410].
- D-Glucose <-> D-Fructose in the cytosol. Xylose isomerase (EC 5.3.1.5), encoded by xylA [ECB_03417].
- ATP + D-Fructose -> ADP + D-Fructose 6-phosphate + H+ in the cytosol. Hexokinase (D-fructose:ATP) (EC 2.7.1.1, 2.7.1.4), encoded by yajF [ECB_00343].
- Allulose 6-phosphate <-> D-Fructose 6-phosphate in the cytosol. Allulose 6-phosphate epimerase (EC 5.1.3.-), encoded by alsE [ECB_03957].
- D-Fructose 6-phosphate + H2O -> D-Fructose + Phosphate in the cytosol. D-fructose 6-phosphate phosphatase, encoded by ybiV [ECB_00789].
- D-Mannitol 1-phosphate + Nicotinamide adenine dinucleotide <-> D-Fructose 6-phosphate + H+ + Nicotinamide adenine dinucleotide - reduced in the cytosol. Mannitol-1-phosphate 5-dehydrogenase (EC 1.1.1.17), encoded by mtlD [ECB_03455].
- D-Mannose 6-phosphate <-> D-Fructose 6-phosphate in the cytosol. Mannose-6-phosphate isomerase (EC 5.3.1.8), encoded by manA [ECB_01582].
- Nicotinamide adenine dinucleotide + D-Sorbitol 6-phosphate <-> D-Fructose 6-phosphate + H+ + Nicotinamide adenine dinucleotide - reduced in the cytosol. Sorbitol-6-phosphate dehydrogenase (EC 1.1.1.140), encoded by srlD [ECB_02555].
- H2O + Alpha,alpha'-Trehalose 6-phosphate -> Phosphate + Trehalose in the cytosol. Trehalose-phosphatase (EC 3.1.3.12), encoded by otsB [ECB_01866].
- H2O + Trehalose -> 2 D-Glucose in the cytosol. Alpha,alpha-trehalase (EC 3.2.1.28), encoded by treF [ECB_03367].
- Acetoacetate + Acetyl-CoA -> Acetoacetyl-CoA + Acetate in the cytosol. Acetyl-CoA:acetoacetyl-CoA transferase (EC 2.8.3.9, 2.8.3.8), encoded by atoD [ECB_02148] and atoA [ECB_02149].
- N-acetylmuramate 6-phosphate + H2O -> N-Acetyl-D-glucosamine 6-phosphate + D-Lactate in the cytosol. N-acetylmuramate 6-phosphate hydrolase (EC 4.2.1.126), encoded by yfeU [ECB_02328].
- N-Acetyl-D-glucosamine 6-phosphate + H2O -> Acetate + D-Glucosamine 6-phosphate in the cytosol. N-acetylglucosamine-6-phosphate deacetylase (EC 3.5.1.25), encoded by nagA [ECB_00634].
- D-Glucosamine 6-phosphate + H2O -> D-Fructose 6-phosphate + Ammonium in the cytosol. Glucosamine-6-phosphate deaminase (EC 3.5.99.6), encoded by nagB [ECB_00635].
- N-Acetyl-D-mannosamine 6-phosphate <-> N-Acetyl-D-glucosamine 6-phosphate in the cytosol. N-acetylmannosamine 6-phosphate epimerase (EC 5.1.3.9), encoded by nanE [ECB_03083].
- N-Acetylneuraminate -> N-Acetyl-D-mannosamine + Pyruvate in the cytosol. N-Acetylneuraminate lyase (EC 4.1.3.3), encoded by nanA [ECB_03085].
- N-Acetyl-D-mannosamine + ATP -> N-Acetyl-D-mannosamine 6-phosphate + ADP + H+ in the cytosol. N-acetyl-D-mannosamine kinase (EC 2.7.1.60), encoded by nanK [ECB_03082].
- Adenosine + H2O -> Adenine + D-Ribose in the cytosol. Adenosine hydrolase (EC 3.2.2.8, 3.2.2.7, 3.2.2.1), encoded by rihC [ECB_00034].
- ATP + D-Ribose -> ADP + H+ + Alpha-D-Ribose 5-phosphate in the cytosol. Ribokinase (EC 2.7.1.15), encoded by rbsK [ECB_03638].
- Alpha-D-Ribose 1-phosphate <-> Alpha-D-Ribose 5-phosphate in the cytosol. Phosphopentomutase (EC 5.4.2.7, 5.4.2.2), encoded by yhfW [ECB_03232] or deoB [ECB_04259].
- H2O + Alpha-D-Ribose 5-phosphate -> Phosphate + D-Ribose in the cytosol. Ribose 5-phosphate phosphatase, encoded by ybiV [ECB_00789].
- D-Glyceraldehyde + H+ + Nicotinamide adenine dinucleotide - reduced <-> Glycerol + Nicotinamide adenine dinucleotide in the cytosol. Alcohol dehydrogenase (glycerol) (EC 1.1.1.72, 1.1.1.21), encoded by frmA [ECB_00310].
- Glycerol + Nicotinamide adenine dinucleotide -> Dihydroxyacetone + H+ + Nicotinamide adenine dinucleotide - reduced in the cytosol. Glycerol dehydrogenase (EC 1.1.1.6), encoded by gldA [ECB_03831].
- Dihydroxyacetone + Phosphoenolpyruvate -> Dihydroxyacetone phosphate + Pyruvate in the cytosol. Dihydroxyacetone phosphotransferase (EC 2.7.1.121), encoded by dhaK [ECB_01175] and dhaL [ECB_01174] and dhaM [ECB_01173] and ptsH [ECB_02315] and ptsI [ECB_02316].
- ATP + Glycerol -> ADP + Glycerol 3-phosphate + H+ in the cytosol. Glycerol kinase (EC 2.7.1.30), encoded by glpK [ECB_03811].
- Glycerol 3-phosphate + H2O -> Glycerol + Phosphate in the cytosol. Glycerol-3-phosphatase (EC 3.1.3.2, 3.1.3.21), encoded by ybiV [ECB_00789].
- H2O + Nicotinamide adenine dinucleotide + Phenylacetaldehyde <-> 2 H+ + Nicotinamide adenine dinucleotide - reduced + Phenylacetic acid in the cytosol. Aldehyde dehydrogenase (phenylacetaldehyde, NAD) (EC 1.2.1.5, 1.2.1.39), encoded by feaB [ECB_01357].
- H2O + Nicotinamide adenine dinucleotide phosphate + Propanal -> 2 H+ + Nicotinamide adenine dinucleotide phosphate - reduced + Propionate (n-C3:0) in the cytosol. Aldehyde dehydrogenase (propanal, NADP), encoded by aldB [ECB_03443].
- Butanal + H2O + Nicotinamide adenine dinucleotide -> Butyrate (n-C4:0) + 2 H+ + Nicotinamide adenine dinucleotide - reduced in the cytosol. Aldehyde dehydrogenase (butanal, NAD), no gene assigned.
- Acetyl-CoA + Butyrate (n-C4:0) -> Acetate + Butanoyl-CoA in the cytosol. Acetyl-CoA:butyrate-CoA transferase (EC 2.8.3.8), encoded by atoD [ECB_02148] and atoA [ECB_02149].
- D-Allose + ATP -> ADP + D-Allose 6-phosphate + H+ in the cytosol. Allose kinase (EC 2.7.1.55), encoded by alsK [ECB_03956].
- D-Allose 6-phosphate <-> Allulose 6-phosphate in the cytosol. Allose 6-phosphate isomerase (EC 5.3.1.6), encoded by rpiB [ECB_03962].
- Allantoate + 2 H2O + 2 H+ -> CO2 + 2 Ammonium + (-)-Ureidoglycolate in the cytosol. Allantoate amidohydrolase (EC 3.5.3.9), encoded by allC [ECB_00466].
- Nicotinamide adenine dinucleotide + (-)-Ureidoglycolate -> H+ + Nicotinamide adenine dinucleotide - reduced + Oxalureate in the cytosol. Ureidoglycolate dehydrogenase (EC 1.1.1.154, 1.1.1.350), encoded by allD [ECB_00467].
- D-Altronate -> 2-Dehydro-3-deoxy-D-gluconate + H2O in the cytosol. Altronate hydrolase (EC 4.2.1.7), encoded by uxaA [ECB_02960].
- 2-Dehydro-3-deoxy-D-gluconate + ATP -> 2-Dehydro-3-deoxy-D-gluconate 6-phosphate + ADP + H+ in the cytosol. 2-dehydro-3-deoxygluconokinase (EC 2.7.1.45, 2.7.1.178), encoded by kdgK [ECB_03374].
- L-Arabinose <-> L-Ribulose in the cytosol. L-arabinose isomerase (EC 5.3.1.4, 5.3.1.5), encoded by araA [ECB_00064].
- ATP + L-Ribulose -> ADP + H+ + L-Ribulose 5-phosphate in the cytosol. L-ribulokinase (L-ribulose) (EC 2.7.1.16), encoded by araB [ECB_00065].
- L-Ribulose 5-phosphate <-> D-Xylulose 5-phosphate in the cytosol. L-ribulose-phosphate 4-epimerase (EC 5.1.3.4), encoded by sgaE [ECB_04065] or sgbE [ECB_03435] or araD [ECB_00063].
- L-ascorbate-6-phosphate + H2O -> 3-keto-L-gulonate-6-phosphate + H+ in the cytosol. L-ascorbate 6-phosphate lactonase (EC 3.1.1.-), encoded by yjfR [ECB_04059].
- 3-keto-L-gulonate-6-phosphate + H+ -> CO2 + L-Xylulose 5-phosphate in the cytosol. 3-keto-L-gulonate 6-phosphate decarboxylase (EC 4.1.1.85), encoded by sgaH [ECB_04063] or sgbH [ECB_03433].
- L-Xylulose 5-phosphate -> L-Ribulose 5-phosphate in the cytosol. L-xylulose 5-phosphate 3-epimerase (EC 5.-.-.-, 5.1.3.22), encoded by sgaU [ECB_04064].
- Trans-Cinnamate + H+ + Nicotinamide adenine dinucleotide - reduced + O2 -> Cis-3-(3-carboxyethenyl)-3,5-cyclohexadiene-1,2-diol + Nicotinamide adenine dinucleotide in the cytosol. Cinnamate dioxygenase (EC 1.14.12.19), encoded by hcaE [ECB_02430] and hcaF [ECB_02431] and hcaC [ECB_02432] and hcaD [ECB_02434].
- Cis-3-(3-carboxyethenyl)-3,5-cyclohexadiene-1,2-diol + Nicotinamide adenine dinucleotide -> 2,3-dihydroxicinnamic acid + H+ + Nicotinamide adenine dinucleotide - reduced in the cytosol. 2,3-dihydroxycinnamate dehydrogenase (EC 1.3.1.87), encoded by hcaB [ECB_02433].
- Cytidine + H2O -> Cytosine + D-Ribose in the cytosol. Cytidine hydrolase (EC 3.2.2.3, 3.2.2.8), encoded by rihB [ECB_02091] or rihA [ECB_00617] or rihC [ECB_00034].
- Diacetylchitobiose-6-phosphate + H2O -> N-Acetyl-D-glucosamine 6-phosphate + N-Acetyl-D-glucosamine in the cytosol. Diacetylchitobiose-6-phosphate hydrolase, encoded by celF [ECB_01703].
- 2,3-Dioxo-L-gulonate + H+ + Nicotinamide adenine dinucleotide - reduced -> 3-Dehydro-L-gulonate + Nicotinamide adenine dinucleotide in the cytosol. 2,3 dioxo-L-gulonate reductase (EC 1.1.1.130), encoded by yiaK [ECB_03427].
- 3-Dehydro-L-gulonate + ATP -> 3-keto-L-gulonate-6-phosphate + ADP + H+ in the cytosol. 3-keto-L-gulonate kinase (EC 2.7.1.53), encoded by lyxK [ECB_03432].
- 2,3-diaminopropionate + H2O -> 2 Ammonium + Pyruvate in the cytosol. 2,3-diaminopropionate amonnia lyase (EC 4.3.1.15), encoded by ygeX [ECB_02704].
- D-tartrate -> H2O + Oxaloacetate in the cytosol. D(-)-tartrate dehydratase (EC 4.2.1.81), encoded by fumA [ECB_01581].
- L-Fucose <-> L-fuculose in the cytosol. L-fucose isomerase (EC 5.3.1.3), encoded by fucI [ECB_02653].
- ATP + L-fuculose -> ADP + L-Fuculose 1-phosphate + H+ in the cytosol. L-fuculokinase (EC 2.7.1.51), encoded by fucK [ECB_02654].
- Glycerol 2-phosphate + H2O -> Glycerol + Phosphate in the cytosol. Glycerol-2-phosphate phosphatase (EC 3.1.3.19), encoded by suhB [ECB_02425].
- Glycerol 2-phosphate + H2O -> Glycerol + Phosphate in the periplasm. Glycerol 2-phosphate phosphatase (periplasmic) (EC 3.1.3.19), encoded by aphA [ECB_03927].
- ATP + D-Fructose 1-phosphate -> ADP + D-Fructose 1,6-bisphosphate + H+ in the cytosol. Fructose-1-phosphate kinase (EC 2.7.1.56), encoded by fruK [ECB_02097].
- Psicoselysine <-> Fructoselysine in the cytosol. Fructoselysine 3-epimerase, encoded by frlC [ECB_03223].
- ATP + Fructoselysine -> ADP + Fructoselysine Phosphate + H+ in the cytosol. Fructoselysine Kinase, encoded by yhfQ [ECB_03224].
- Beta D-Galactose -> D-Galactose in the periplasm. Aldose-1-epimerase (EC 5.1.3.3), encoded by galM [ECB_00709].
- H2O + Melibiose -> D-Galactose + D-Glucose in the cytosol. A-galactosidase (melibiose) (EC 3.2.1.22), encoded by melA [ECB_03990].
- ATP + D-Galactose <-> ADP + Alpha-D-Galactose 1-phosphate + H+ in the cytosol. Galactokinase (EC 2.7.1.6), encoded by wcaK [ECB_01951] or galK [ECB_00710].
- Alpha-D-Galactose 1-phosphate + UDPglucose <-> D-Glucose 1-phosphate + UDPgalactose in the cytosol. UDPglucose--hexose-1-phosphate uridylyltransferase (EC 2.7.7.12), encoded by galT [ECB_00711].
- Maltohexaose + Phosphate <-> D-Glucose 1-phosphate + Maltopentaose in the cytosol. Maltodextrin phosphorylase (maltohexaose) (EC 2.4.1.1), encoded by malP [ECB_03269].
- Maltoheptaose + Phosphate <-> D-Glucose 1-phosphate + Maltohexaose in the cytosol. Maltodextrin phosphorylase (maltoheptaose) (EC 2.4.1.1), encoded by malP [ECB_03269].
- Maltopentaose + Phosphate <-> D-Glucose 1-phosphate + Maltotetraose in the cytosol. Maltodextrin phosphorylase (maltopentaose) (EC 2.4.1.1), encoded by malP [ECB_03269].
- Maltose + Maltotetraose -> D-Glucose + Maltopentaose in the cytosol. Amylomaltase (maltotetraose) (EC 2.4.1.25), encoded by malQ [ECB_03268].
- Maltose + Maltopentaose -> D-Glucose + Maltohexaose in the cytosol. Amylomaltase (maltopentaose) (EC 2.4.1.25), encoded by malQ [ECB_03268].
- Maltose + Maltohexaose -> D-Glucose + Maltoheptaose in the cytosol. Amylomaltase (maltohexaose) (EC 2.4.1.25), encoded by malQ [ECB_03268].
- H2O + Maltoheptaose -> D-Glucose + Maltohexaose in the cytosol. Maltodextrin glucosidase (maltoheptaose) (EC 3.2.1.20), encoded by malZ [ECB_00351].
- H2O + Maltohexaose -> D-Glucose + Maltopentaose in the cytosol. Maltodextrin glucosidase (maltohexaose) (EC 3.2.1.20), encoded by malZ [ECB_00351].
- H2O + Maltopentaose -> D-Glucose + Maltotetraose in the cytosol. Maltodextrin glucosidase (maltopentaose) (EC 3.2.1.20, 3.2.1.74), encoded by malZ [ECB_00351].
- H2O + Maltotetraose -> D-Glucose + Maltotriose in the cytosol. Maltodextrin glucosidase (maltotetraose), encoded by malZ [ECB_00351].
- Maltose + Maltotriose -> D-Glucose + Maltotetraose in the cytosol. Amylomaltase (maltotriose) (EC 2.4.1.25), encoded by malQ [ECB_03268].
- H2O + Maltotriose -> D-Glucose + Maltose in the cytosol. Maltodextrin glucosidase (maltotriose) (EC 3.2.1.20), encoded by malZ [ECB_00351].
- Acetyl-CoA + Maltose <-> Acetyl-maltose + Coenzyme A in the cytosol. Maltose O-acetyltransferase (EC 2.3.1.79), encoded by maa [ECB_00410].
- UDPglucose <-> UDPgalactose in the cytosol. UDPglucose 4-epimerase (EC 5.1.3.2), encoded by galE [ECB_00712].
- D-Galactarate -> 5-Dehydro-4-deoxy-D-glucarate + H2O in the cytosol. Galactarate dehydratase (EC 4.2.1.42), encoded by garD [ECB_02993].
- 5-Dehydro-4-deoxy-D-glucarate -> 2-Hydroxy-3-oxopropanoate + Pyruvate in the cytosol. 5-dehydro-4-deoxyglucarate aldolase (EC 4.1.2.20), encoded by garL [ECB_02991].
- Hydroxypyruvate <-> 2-Hydroxy-3-oxopropanoate in the cytosol. Hydroxypyruvate isomerase (EC 5.3.1.22), encoded by hyi [ECB_00458].
- 2-Hydroxy-3-oxopropanoate + H+ + Nicotinamide adenine dinucleotide - reduced <-> (R)-Glycerate + Nicotinamide adenine dinucleotide in the cytosol. Tartronate semialdehyde reductase (EC 1.1.1.60), encoded by glxR [ECB_00459] or garR [ECB_02990].
- L-Galactonate + Nicotinamide adenine dinucleotide -> H+ + Nicotinamide adenine dinucleotide - reduced + D-Tagaturonate in the cytosol. L-galactonate oxidoreductase (EC 1.1.1.), encoded by yjjN [ECB_04235].
- D-Galacturonate <-> D-Tagaturonate in the cytosol. Glucuronate isomerase (D-galacturonate) (EC 5.3.1.12), encoded by uxaC [ECB_02961].
- D-Altronate + Nicotinamide adenine dinucleotide <-> H+ + Nicotinamide adenine dinucleotide - reduced + D-Tagaturonate in the cytosol. Tagaturonate reductase (EC 1.1.1.58), encoded by uxaB [ECB_01478].
- D-Galactonate -> 2-Dehydro-3-deoxy-D-galactonate + H2O in the cytosol. Galactonate dehydratase (EC 4.2.1.140, 4.2.1.6), encoded by dgoD [ECB_03575].
- 2-Dehydro-3-deoxy-D-galactonate + ATP -> 2-Dehydro-3-deoxy-D-galactonate 6-phosphate + ADP + H+ in the cytosol. 2-dehydro-3-deoxygalactonokinase (EC 2.7.1.58, 2.7.1.178), encoded by dgoK [ECB_03577].
- Galactitol 1-phosphate + Nicotinamide adenine dinucleotide <-> H+ + Nicotinamide adenine dinucleotide - reduced + D-Tagatose 6-phosphate in the cytosol. Galactitol-1-phosphate dehydrogenase (EC 1.1.1.251), encoded by gatD [ECB_02017].
- ATP + D-Tagatose 6-phosphate -> ADP + H+ + D-Tagatose 1,6-biphosphate in the cytosol. Phosphofructokinase (EC 2.7.1.11, 2.7.1.144, 2.7.1.56), encoded by pfkA [ECB_03801].
- D-Glucarate -> 5-Dehydro-4-deoxy-D-glucarate + H2O in the cytosol. Glucarate dehydratase (EC 4.2.1.40), encoded by gudX [ECB_02633] or gudD [ECB_02632].
- 6,7-Dihydropteridine + 3 H+ + Nicotinamide adenine dinucleotide phosphate - reduced -> Nicotinamide adenine dinucleotide phosphate + 5,6,7,8-tetrahydropteridine in the cytosol. Dihydropteridine reductase (EC 1.5.1.34), encoded by nfnB [ECB_00539]. Closed in the default model.
- D-Glucuronate <-> D-Fructuronate in the cytosol. Glucuronate isomerase (D-glucuronate) (EC 5.3.1.12), encoded by uxaC [ECB_02961].
- D-Mannonate + Nicotinamide adenine dinucleotide <-> D-Fructuronate + H+ + Nicotinamide adenine dinucleotide - reduced in the cytosol. Mannonate oxidoreductase (EC 1.1.1.57), encoded by uxuB [ECB_04192].
- 6,7-Dihydropteridine + 3 H+ + Nicotinamide adenine dinucleotide - reduced -> Nicotinamide adenine dinucleotide + 5,6,7,8-tetrahydropteridine in the cytosol. Dihydropteridine reductase (NADH) (EC 1.5.1.34), encoded by nfnB [ECB_00539]. Closed in the default model.
- Acetyl-CoA + Hexanoate (n-C6:0) -> Acetate + Hexanoyl-CoA (n-C6:0CoA) in the cytosol. Acetyl-CoA:hexanoate-CoA transferase (EC 2.8.3.8), encoded by atoD [ECB_02148] and atoA [ECB_02149].
- H+ + Hydroxypyruvate + Nicotinamide adenine dinucleotide - reduced -> (R)-Glycerate + Nicotinamide adenine dinucleotide in the cytosol. Hydroxypyruvate reductase (NADH) (EC 1.1.1.26, 1.1.1.29, 1.1.1.81), encoded by ycdW [ECB_01030] or tkrA [ECB_03403].
- H+ + Hydroxypyruvate + Nicotinamide adenine dinucleotide phosphate - reduced -> (R)-Glycerate + Nicotinamide adenine dinucleotide phosphate in the cytosol. Hydroxypyruvate reductase (NADPH) (EC 1.1.1.79, 1.1.1.81), encoded by ycdW [ECB_01030] or tkrA [ECB_03403].
- 2,5-diketo-D-gluconate + H+ + Nicotinamide adenine dinucleotide phosphate - reduced -> 2-Dehydro-L-gulonate + Nicotinamide adenine dinucleotide phosphate in the cytosol. 2,5-diketo-D-gluconate reductase, encoded by dkgB [ECB_00200] or dkgA [ECB_02885].
- 2-Dehydro-L-gulonate + H+ + Nicotinamide adenine dinucleotide - reduced -> D-Gluconate + Nicotinamide adenine dinucleotide in the cytosol. 2-Dehydro-L-gulonate reductase to gluconate (NADH), encoded by tkrA [ECB_03403].
- 5-Dehydro-D-gluconate + H+ + Nicotinamide adenine dinucleotide phosphate - reduced <-> D-Gluconate + Nicotinamide adenine dinucleotide phosphate in the cytosol. 5-dehydro-D-gluconate reductase (EC 1.1.1.69), encoded by idnO [ECB_04132].
- ATP + D-Gluconate -> 6-Phospho-D-gluconate + ADP + H+ in the cytosol. Gluconokinase (EC 2.7.1.12), encoded by idnK [ECB_04134] or gntK [ECB_03288].
- 2-Dehydro-L-gulonate + H+ + Nicotinamide adenine dinucleotide phosphate - reduced -> D-Gluconate + Nicotinamide adenine dinucleotide phosphate in the cytosol. 2-Dehydro-L-gulonate reductase to gluconate (NADPH), encoded by tkrA [ECB_03403].
- 2-Dehydro-L-gulonate + H+ + Nicotinamide adenine dinucleotide - reduced -> L-Idonate + Nicotinamide adenine dinucleotide in the cytosol. 2-dehydro-L-gulonate reductase (NADH), encoded by tkrA [ECB_03403].
- 5-Dehydro-D-gluconate + H+ + Nicotinamide adenine dinucleotide - reduced <-> L-Idonate + Nicotinamide adenine dinucleotide in the cytosol. L-idonate 5-dehydrogenase (EC 1.1.1.264, 1.1.1.366), encoded by idnD [ECB_04133].
- 2-Dehydro-L-gulonate + H+ + Nicotinamide adenine dinucleotide phosphate - reduced -> L-Idonate + Nicotinamide adenine dinucleotide phosphate in the cytosol. 2-dehydro-L-gulonate reductase (NADPH), encoded by tkrA [ECB_03403].
- 2,5-diketo-D-gluconate + H+ + Nicotinamide adenine dinucleotide - reduced -> 5-Dehydro-D-gluconate + Nicotinamide adenine dinucleotide in the cytosol. 2,5-diketo-D-gluconate reductase (NADH), encoded by tkrA [ECB_03403].
- 5-Dehydro-D-gluconate + H+ + Nicotinamide adenine dinucleotide phosphate - reduced -> L-Idonate + Nicotinamide adenine dinucleotide phosphate in the cytosol. L-indonate 5-dehydrogenase (NADP) (EC 1.1.1.264), encoded by idnD [ECB_04133].
- 2,5-diketo-D-gluconate + H+ + Nicotinamide adenine dinucleotide phosphate - reduced -> 5-Dehydro-D-gluconate + Nicotinamide adenine dinucleotide phosphate in the cytosol. 2,5-diketo-D-gluconate reductase (NADPH) (EC 1.1.1.215), encoded by tkrA [ECB_03403].
- H2O + Lactose -> D-Galactose + D-Glucose in the cytosol. B-galactosidase (EC 3.2.1.23, 3.2.1.108), encoded by lacZ [ECB_00298].
- H2O + Lactose -> D-Galactose + D-Glucose in the periplasm. B-galactosidase (EC 3.2.1.23, 3.2.1.108), encoded by bglX [ECB_02062].
- L-Lyxose -> L-Xylulose in the cytosol. Lyxose isomerase (EC 5.3.1.-), encoded by rhaA [ECB_03789].
- ATP + L-Xylulose -> ADP + H+ + L-Xylulose 5-phosphate in the cytosol. L-xylulokinase (EC 2.7.1.53), encoded by araB [ECB_00065] or lyxK [ECB_03432].
- D-Malate + Nicotinamide adenine dinucleotide -> CO2 + Nicotinamide adenine dinucleotide - reduced + Pyruvate in the cytosol. Malate decarboxylating oxidoreductase (decarboxylating) (EC 1.1.1.83), encoded by yeaU [ECB_01770].
- H2O + 2(alpha-D-Mannosyl-6-phosphate)-D-glycerate -> (R)-Glycerate + D-Mannose 6-phosphate in the cytosol. 2-O-alpha-mannosyl-6-phosphate-D-glycerate hydrolase (EC 3.2.1.170), encoded by ybgG [ECB_00691].
- H2O + D-Mannose 6-phosphate -> D-Mannose + Phosphate in the cytosol. Mannose 6-phosphate phosphatase, encoded by ybiV [ECB_00789].
- ATP + D-Mannose -> ADP + H+ + D-Mannose 6-phosphate in the cytosol. Hexokinase (D-mannose:ATP) (EC 2.7.1.1, 2.7.1.7), no gene assigned.
- D-Mannose 1-phosphate <-> D-Mannose 6-phosphate in the cytosol. Phosphomannomutase (EC 5.4.2.8), encoded by cpsG [ECB_01954].
- D-Mannonate -> 2-Dehydro-3-deoxy-D-gluconate + H2O in the cytosol. D-mannonate hydrolyase (EC 4.2.1.8), encoded by uxuA [ECB_04191].
- 2-Oxobutanoate + Coenzyme A -> Formate + Propanoyl-CoA in the cytosol. 2-Oxobutanoate formate lyase (EC 2.3.1.54), encoded by ((pflA [ECB_00906] and tdcE [ECB_02981]) and yfiD [ECB_02473]) or (pflA [ECB_00906] and tdcE [ECB_02981]).
- Formyl-CoA(4-) + Oxalate <-> Formate + Oxalyl-CoA in the cytosol. Formyl-CoA Transferase (EC 2.8.3.16), encoded by yfdW [ECB_02284].
- H+ + Oxalyl-CoA -> CO2 + Formyl-CoA(4-) in the cytosol. Oxalyl-CoA decarboxylase (EC 4.1.1.8), encoded by yfdU [ECB_02283].
- 2-Phosphoglycolate + H2O -> Glycolate + Phosphate in the cytosol. Phosphoglycolate phosphatase (EC 3.1.3.18), encoded by gph [ECB_03237].
- Glycolate + Ubiquinone-8 -> Glyoxylate + Ubiquinol-8 in the cytosol. Glycolate oxidase, encoded by glcD [ECB_02848] and glcF [ECB_02846] and glcE [ECB_02847].
- Glycolate + Menaquinone 8 -> Glyoxylate + Menaquinol 8 in the cytosol. Glycolate oxidase, encoded by glcD [ECB_02848] and glcF [ECB_02846] and glcE [ECB_02847].
- 2-Demethylmenaquinone 8 + Glycolate -> 2-Demethylmenaquinol 8 + Glyoxylate in the cytosol. Glycolate oxidase, encoded by glcD [ECB_02848] and glcF [ECB_02846] and glcE [ECB_02847].
- 6 H2O + Myo-Inositol hexakisphosphate -> Myo-Inositol + 6 Phosphate in the periplasm. Phytase (periplasm), encoded by appA [ECB_00983].
- 2-Deoxy-D-ribose 1-phosphate <-> 2-Deoxy-D-ribose 5-phosphate in the cytosol. Phosphopentomutase 2 (deoxyribose) (EC 5.4.2.7), encoded by deoB [ECB_04259].
- 2-Deoxy-D-ribose 5-phosphate -> Acetaldehyde + Glyceraldehyde 3-phosphate in the cytosol. Deoxyribose-phosphate aldolase (EC 4.1.2.4), encoded by deoC [ECB_04257].
- H+ + Nicotinamide adenine dinucleotide - reduced + O2 + Phenylpropanoate -> Cis-3-(3-carboxyethyl)-3,5-cyclohexadiene-1,2-diol + Nicotinamide adenine dinucleotide in the cytosol. Phenylpropanoate Dioxygenase (EC 1.14.12.19), encoded by hcaE [ECB_02430] and hcaF [ECB_02431] and hcaC [ECB_02432] and hcaD [ECB_02434].
- Cis-3-(3-carboxyethyl)-3,5-cyclohexadiene-1,2-diol + Nicotinamide adenine dinucleotide -> 3-(2,3-Dihydroxyphenyl)propanoate + H+ + Nicotinamide adenine dinucleotide - reduced in the cytosol. 2,3-dihydroxyphenylpropionate dehydrogenase (EC 1.3.1.87), encoded by hcaB [ECB_02433].
- H2O + Alpha-D-Ribose 5-phosphate -> Phosphate + D-Ribose in the periplasm. Ribose 5-phosphate phosphatase, encoded by aphA [ECB_03927].
- L-Rhamnose <-> L-Rhamnulose in the cytosol. L-rhamnose isomerase (EC 5.3.1.14), encoded by rhaA [ECB_03789].
- ATP + L-Rhamnulose -> ADP + H+ + L-Rhamnulose 1-phosphate in the cytosol. Rhamnulokinase (EC 2.7.1.5), encoded by rhaB [ECB_03790].
- ATP + Alpha-D-Ribose 1-phosphate -> ADP + H+ + D-Ribose 1,5-bisphosphate in the cytosol. Ribose 1-phosphokinase, no gene assigned.
- ATP + D-Ribose 1,5-bisphosphate -> ADP + 5-Phospho-alpha-D-ribose 1-diphosphate in the cytosol. Ribose-1,5-bisphosphokinase (EC 2.7.4.23), encoded by phnN [ECB_03966].
- L-tartrate -> H2O + Oxaloacetate in the cytosol. L(+)-tartrate dehydratase (EC 4.2.1.32), encoded by ttdA [ECB_02931] and ttdB [ECB_02932].
- 2-Oxoglutarate + O2 + Taurine -> Aminoacetaldehyde + CO2 + H+ + Sulfite + Succinate in the cytosol. Taurine dioxygenase (EC 1.14.11.17), encoded by tauD [ECB_00318].
- H2O + UDP-N-acetyl-D-galactosamine -> N-Acetyl-D-galactosamine 1-phosphate + 2 H+ + UMP in the periplasm. UDP-N-acetyl-D-galactosamine pyrophosphohydrolase (periplasm) (EC 3.6.1.45), encoded by ushA [ECB_00431].
- N-Acetyl-D-galactosamine 1-phosphate + H2O -> N-Acetyl-D-galactosamine + Phosphate in the periplasm. N-acetyl-D-galactosamine 1-phosphatase (periplasm) (EC 3.1.3.10), no gene assigned.
- H2O + UDP-N-acetyl-D-glucosamine -> N-Acetyl-D-glucosamine 1-phosphate + 2 H+ + UMP in the periplasm. UDP-N-acetyl-D-glucosamine pyrophosphohydrolase (periplasm) (EC 3.6.1.45), encoded by ushA [ECB_00431].
- N-Acetyl-D-glucosamine 1-phosphate + H2O -> N-Acetyl-D-glucosamine + Phosphate in the periplasm. N-acetyl-D-glucosamine 1-phosphatase (periplasm) (EC 3.1.3.10), no gene assigned.
- H2O + Trehalose -> 2 D-Glucose in the periplasm. Alpha,alpha-trehalase (periplasm) (EC 3.2.1.28), encoded by treA [ECB_01172].
- H2O + UDPgalactose -> Alpha-D-Galactose 1-phosphate + 2 H+ + UMP in the periplasm. UDPgalactose pyrophosphohydrolase (EC 3.6.1.45), encoded by ushA [ECB_00431].
- Alpha-D-Galactose 1-phosphate + H2O -> D-Galactose + Phosphate in the periplasm. D-galactose 1-phosphatase (EC 3.1.3.94), encoded by agp [ECB_01005].
- H2O + UDPglucose -> D-Glucose 1-phosphate + 2 H+ + UMP in the periplasm. UDPglucose pyrophosphohydrolase (EC 3.6.1.8, 3.6.1.45, 3.6.1.9), encoded by ushA [ECB_00431].
- H2O + UDP-D-glucuronate -> D-Glucuronate 1-phosphate + 2 H+ + UMP in the periplasm. UDP-D-glucuronate pyrophosphohydrolase (periplasm), encoded by ushA [ECB_00431].
- D-Glucuronate 1-phosphate + H2O -> D-Glucuronate + Phosphate in the periplasm. Glucuronate 1-phosphate phosphatase (periplasm), no gene assigned.
- ATP + D-Tagatose-1-phosphate -> ADP + H+ + D-Tagatose 1,6-biphosphate in the cytosol. D Tagatose 1 phosphate kinase, encoded by pfkB [ECB_01692].
- Chitobiose-6-phosphate + H2O -> N-Acetyl-D-glucosamine 6-phosphate + N-Acetyl-D-glucosamine in the cytosol. Chitobiose-6-phosphate hydrolase, encoded by celF [ECB_01703]. Closed in the default model.
- 2-Hydroxyhepta-2-4-dienedioate + H2O -> 2,4-Dihydroxyhept-2-enedioate in the cytosol. 2hh24dd hydratase, encoded by hpaH [ECB_04226].
- 2-Hydroxyhepta-2-4-dienedioate + H2O <-> 2,4-Dihydroxyhept-2-enedioate in the cytosol. 2hh24dd hydratase, encoded by hpaH [ECB_04226].
- H2O + Uridine -> D-Ribose + Uracil in the cytosol. Uridine hydrolase (EC 3.2.2.3), encoded by rihB [ECB_02091] or rihA [ECB_00617] or rihC [ECB_00034].
- N Acetyl D galactosamine 6 phosphate -> D-Tagatose 6-phosphate in the cytosol. Galactosamine-6-phosphate isomerase, encoded by agaI [ECB_03008].
- D-Xylose <-> D-Xylulose in the cytosol. Xylose isomerase (EC 5.3.1.5), encoded by xylA [ECB_03417].
- ATP + D-Xylulose -> ADP + H+ + D-Xylulose 5-phosphate in the cytosol. Xylulokinase (EC 2.7.1.17), encoded by araB [ECB_00065] or xylB [ECB_03416].
- D Arabinose <-> D-Ribulose in the cytosol. L-fucose isomerase (EC 5.3.1.3), encoded by fucI [ECB_02653].
- ATP + D-Ribulose -> ADP + H+ + D-Ribulose 5-phosphate in the cytosol. D-ribulokinase (D-ribulose) (EC 2.7.1.16, 2.7.1.47), encoded by ECB_02649.
- D-Ribulose 5-phosphate <-> D-Arabinose 5-phosphate in the cytosol. Arabinose-5-phosphate isomerase (EC 5.3.1.13), encoded by yrbH [ECB_03062] or gutQ [ECB_02558].
- Gamma-glutamyl-gamma-butyraldehyde + H2O + Nicotinamide adenine dinucleotide phosphate <-> Gamma-glutamyl-gamma aminobutyric acid + 2 H+ + Nicotinamide adenine dinucleotide phosphate - reduced in the cytosol. Gamma-glutamyl-gamma aminobutyric acid dehydrogenase (EC 1.2.1.-), encoded by aldH [ECB_01277].
- Gamma-glutamyl-gamma aminobutyric acid + H2O -> 4-Aminobutanoate + L-Glutamate in the cytosol. Gamma-glutamyl-gamma-aminobutyric acid hydrolase (EC 3.5.1.94), encoded by ycjL [ECB_01275].
- ATP + L-Glutamate + Putrescine -> ADP + Gamma-glutamyl-putrescine + H+ + Phosphate in the cytosol. Gamma glutamyl putrescine synthase (EC 6.3.1.11), encoded by ycjK [ECB_01274].
- Gamma-glutamyl-putrescine + H2O + O2 -> Gamma-glutamyl-gamma-butyraldehyde + Hydrogen peroxide + Ammonium in the cytosol. Gamma glutamyl putrescine oxidase, encoded by ordL [ECB_01278].

Subsystem: Alternate Carbon Metabolism